UDP-alpha-D-xylose biosynthesis in Xenopus tropicalis (Western clawed frog) (Silurana tropicalis)

Class: Nucleotide-sugar biosynthesis

Sub-pathway: UDP-alpha-D-xylose from UDP-alpha-D-glucuronate
Step 1 of 1: UDP-glucuronic acid decarboxylase 1, gene uxs1, UniProt Q6DF08, EC 4.1.1.35
  UDP-alpha-D-glucuronate + H(+) => UDP-alpha-D-xylose + CO2 [RHEA:23916]
  Cofactors: NAD(+)
  Regulation: Under low NAD(+) conditions, UXS1 forms an inactive UDP-4-ketoxylose intermediate bound to NADH, impairing the synthesis of core tetrasaccharide. The inactive NADH-bound UXS1 can be rescued by UDP-4-keto-6-deoxyglucose, produced by TGDS, which mimics the UDP-4-ketoxylose intermediate and acts as an enzyme-rescue metabolite. UDP-4-keto-6-deoxyglucose is used by the inactive NADH-bound UXS1 to produce UDP-6-deoxyglucose and NAD(+) within the catalytic pocket of UXS1, regenerating the essential cofactor NAD(+).
  Location: Golgi apparatus, Golgi stack membrane; Single-pass type II membrane protein. Endoplasmic reticulum membrane; Single-pass type II membrane protein
  Function: Catalyzes the NAD-dependent decarboxylation of UDP-glucuronic acid to UDP-xylose. Necessary for the biosynthesis of the core tetrasaccharide in glycosaminoglycan biosynthesis. Catalyzes the synthesis of UDP-xylose in two steps: the hydroxyl group of UDP-glucuronic acid is first oxidized using an enzyme-bound NAD(+) as electron acceptor, favoring the decarboxylation yielding a UDP-4-ketoxylose reaction intermediate and a reduced cofactor NADH bound to the catalytic pocket. In the second step, the 4-keto group is reduced resulting in UDP-xylose and the restoration of the enzyme to its NAD(+)-bound form.
  Evidence for the pathway: by similarity
